Relations of Homo sapiens SELENOT in Comparative Toxicogenomics Database, through Pathway Commons
Pathway Commons computed the links between genes from records about chemicals. Many just mean that two genes share a chemical or a treatment in the cited papers.

SELENOT has its expression controlled by NOG [PMID 27188386].
SELENOT is affected by 17beta-estradiol [PMID 22574217]; Delta(9)-tetrahydrocannabinol [PMID 32103029]; Gold [PMID 25523186]; copper(II) sulfate [PMID 19549813]; coumestrol [PMID 19167446]; dicrotophos [PMID 28302478]; dorsomorphin [PMID 27188386]; ivermectin [PMID 32959892]; lead(0) [PMID 19921347, 28903495]; methyl methanesulfonate [PMID 23649840]; methylmercury chloride [PMID 28001369]; trichostatin A [PMID 26272509, 27188386]; valproic acid [PMID 23179753].